biotin biosynthesis from 8-amino-7-oxononanoate III

Organisms with evidence: Synechocystis sp. PCC 6803, Bacillus subtilis, Arabidopsis thaliana, Escherichia coli str. K-12 substr. MG1655
Source: MetaCyc
The source copy stores no step order; order and directions below are inferred from shared metabolites.

Identifier: PWY-8128
Synonyms: biotin biosynthesis from 7-keto-8-aminopelargonate
Pathway class: Biotin Biosynthesis
Expected taxonomic range: Halobacteria; Cyanobacteriota

Reaction steps:
1. 8-amino-7-oxononanoate + a [protein]-L-lysine + NAD(P)H => a [protein]-N6-[(2S,3R)-2-amino-8-carboxyoctan-3-yl]-L-lysine + H2O + NAD(P)+ (RXN-21307)
   enzyme: 8-amino-7-oxononanoate carboxylating dehydrogenase [Synechocystis sp. PCC 6803], encoded by bioU (slr0355)
2. a [protein]-N6-[(2S,3R)-2-amino-8-carboxyoctan-3-yl]-L-lysine + CO2 + H2O + NAD(P)+ => (7R,8S)-8-amino-7-(carboxyamino)nonanoate + a [protein]-(S)-2-amino-6-oxohexanoate + 2 H+ + NAD(P)H (RXN-21309)
   enzyme: 8-amino-7-oxononanoate carboxylating dehydrogenase [Synechocystis sp. PCC 6803], encoded by bioU (slr0355)
3. (7R,8S)-8-amino-7-(carboxyamino)nonanoate + ATP => dethiobiotin + phosphate + ADP + H+ (RXN1ZN3-10)
   enzyme: ATP-dependent dethiobiotin synthetase [Synechocystis sp. PCC 6803], encoded by bioD (slr0523)
4. S-adenosyl-L-methionine + a sulfurated [sulfur carrier] + dethiobiotin + 2 reduced [2Fe-2S] ferredoxin + H+ => an unsulfurated [sulfur carrier] + 9-mercaptodethiobiotin + 5'-deoxyadenosine + L-methionine + 2 oxidized [2Fe-2S] ferredoxin (RXN-17472)
   enzyme: biotin synthase [Bacillus subtilis], encoded by bioB
   enzyme: biotin synthase [Arabidopsis thaliana], encoded by bio2
   enzyme: biotin synthase [Synechocystis sp. PCC 6803], encoded by bioB (slr1364)
   enzyme: biotin synthase [Escherichia coli], encoded by bioB (b0775)
5. S-adenosyl-L-methionine + 9-mercaptodethiobiotin => biotin + 5'-deoxyadenosine + L-methionine + H+ (RXN-17473)
   enzyme: biotin synthase [Bacillus subtilis], encoded by bioB
   enzyme: biotin synthase [Arabidopsis thaliana], encoded by bio2
   enzyme: biotin synthase [Synechocystis sp. PCC 6803], encoded by bioB (slr1364)
   enzyme: biotin synthase [Escherichia coli], encoded by bioB (b0775)

Genes (4): bioU, bioD, bioB, bio2
